Organism: Homo sapiens

Complexes listed under this subunit:
- [this subunit] x4 [PDB; PDB:1eak, PDB:7xjo, PDB:8h78, PDB:7xgj]
- MMP-2-CLDN1 complex: CLDN1, [this subunit] [CORUM, Compleat; PMID 11382769]

Subunit: MMP2